MNXR152611: 3 Hydroxyacyl ACPCoA Transacylase

Reaction: (R)-3-hydroxy-cis-myristol-7-eoyl-[acyl-carrier protein] (MNXM5390) + CoA (MNXM727276) = (R)-3-hydroxy-cis-myristol-7-eoyl-CoA (MNXM6018) + acyl carrier protein
Not balanced or not checked.
Compounds:
- (R)-3-hydroxy-cis-myristol-7-eoyl-[acyl-carrier protein] (MNXM5390; biggM:3hcmrs7eACP)
- CoA (MNXM727276; chebi:57287), C21H32N7O16P3S, charge -4, SMILES CC(C)(COP(=O)([O-])OP(=O)([O-])OC[C@H]1O[C@@H](N2C=NC3=C2N=CN=C3N)[C@H](O)[C@@H]1OP(=O)([O-])[O-])[C@@H](O)C(=O)NCCC(=O)NCCS
- (R)-3-hydroxy-cis-myristol-7-eoyl-CoA (MNXM6018; biggM:R_3hcmrs7ecoa)
- acyl carrier protein (named as in the source reaction)

The same reaction in each source database:
- BiGG 3HAACOAT141 (3 Hydroxyacyl ACPCoA Transacylase): Acyl carrier protein + (R)-3-hydroxy-cis-myristol-7-eoyl-CoA = (R)-3-hydroxy-cis-myristol-7-eoyl-[acyl-carrier protein] + Coenzyme A
